Curated chemical-gene interactions, Comparative Toxicogenomics Database (part 17 of 22)
Organism: Rattus norvegicus

- PPARGC1A mutant form inhibits the reaction [[Nitrites co-treated with the compound deficiency] results in increased mitochondrion organization], in Aorta, Myocytes, Smooth Muscle, Cells, Cultured (PMID 22892143)
- splitomicin inhibits the reaction [[Nitrites co-treated with the compound deficiency] results in increased mitochondrion organization], in Aorta, Myocytes, Smooth Muscle, Cells, Cultured (PMID 22892143)
- Anacardic Acids inhibits the reaction [[Rotenone affects NADH dehydrogenase (ubiquinone) activity] which results in decreased metabolism of the compound], in Substantia Nigra, Mitochondria (PMID 29520721)
- Anacardic Acids inhibits the reaction [[Rotenone affects NADH dehydrogenase (ubiquinone) activity] which results in decreased metabolism of the compound], in Cerebral Cortex, Mitochondria (PMID 29520721)
- [Nitrites co-treated with the compound deficiency] results in increased NADH dehydrogenase (ubiquinone) activity, in Aorta, Myocytes, Smooth Muscle, Cells, Cultured (PMID 22892143)
- [Rotenone affects NADH dehydrogenase (ubiquinone) activity] which results in decreased metabolism of the compound, in Substantia Nigra, Mitochondria (PMID 29520721)
- [Rotenone affects NADH dehydrogenase (ubiquinone) activity] which results in decreased metabolism of the compound, in Cerebral Cortex, Mitochondria (PMID 29520721)
- [the compound deficiency co-treated with Glucose deficiency] results in increased necrotic cell death, in Heart, Myoblasts (PMID 23165319)
- ginsenoside Rg1 inhibits the reaction [the compound deficiency results in increased negative regulation of ATP biosynthetic process], in Myocytes, Cardiac, Cell Line (PMID 26593335)
- [the compound co-treated with Glucose] results in increased negative regulation of ATP biosynthetic process, in PC12 Cells (PMID 33225685)
- [the compound deficiency co-treated with Blood Glucose deficiency] results in increased negative regulation of ATP biosynthetic process, in Liver (PMID 24898700)
- the compound deficiency results in increased negative regulation of ATP biosynthetic process, in Myocytes, Cardiac, Cell Line (PMID 26593335)
- protosappanin A inhibits the reaction [[the compound co-treated with Glucose] results in increased negative regulation of ATP biosynthetic process], in PC12 Cells (PMID 33225685)
- Rosiglitazone inhibits the reaction [[the compound deficiency co-treated with Blood Glucose deficiency] results in increased negative regulation of ATP biosynthetic process], in Liver (PMID 24898700)
- [the compound deficiency co-treated with Blood Glucose deficiency] results in increased negative regulation of cAMP-dependent protein kinase activity, in Hippocampus (PMID 34174262)
- Prasugrel Hydrochloride inhibits the reaction [[the compound deficiency co-treated with Blood Glucose deficiency] results in increased negative regulation of cAMP-dependent protein kinase activity], in Hippocampus (PMID 34174262)
- [the compound deficiency co-treated with Glucose deficiency] results in increased negative regulation of cell growth, in Myocytes, Cardiac (PMID 37606869)
- tetrahydropalmatine inhibits the reaction [[the compound deficiency co-treated with Glucose deficiency] results in increased negative regulation of cell growth], in Myocytes, Cardiac (PMID 37606869)
- 2-(4-morpholinyl)-8-phenyl-4H-1-benzopyran-4-one inhibits the reaction [trigonelline inhibits the reaction [[the compound deficiency co-treated with Glucose deficiency] results in increased negative regulation of cell population proliferation]], in Hippocampus, Neurons, Cells, Cultured (PMID 31935362)
- [Antagomirs results in decreased expression of MIR205 mRNA] promotes the reaction [Remifentanil inhibits the reaction [[the compound co-treated with Dithionite] results in increased negative regulation of cell population proliferation]], in Myocytes, Cardiac (PMID 34078833)
- [Antagomirs results in decreased expression of MIR30C1 mRNA] promotes the reaction [[the compound deficiency co-treated with the compound] results in increased negative regulation of cell population proliferation], in Myocytes, Cardiac (PMID 34217758)
- Antigen-Antibody Complex inhibits the reaction [[the compound deficiency co-treated with Glucose deficiency] results in increased negative regulation of cell population proliferation], in Myocytes, Cardiac, Cell Line (PMID 29702141)
- diosmetin inhibits the reaction [[the compound deficiency co-treated with Glucose deficiency] results in increased negative regulation of cell population proliferation], in PC12 Cells (PMID 35191607)
- ginsenoside Rg1 inhibits the reaction [the compound deficiency results in increased negative regulation of cell population proliferation], in Myocytes, Cardiac, Cell Line (PMID 26593335)
- GSK3B protein inhibits the reaction [MIR135A2 mRNA inhibits the reaction [[the compound deficiency co-treated with Glucose deficiency] results in increased negative regulation of cell population proliferation]], in Cerebral Cortex, Neurons, Cells, Cultured (PMID 29719095)
- KEAP1 protein inhibits the reaction [diosmetin inhibits the reaction [[the compound deficiency co-treated with Glucose deficiency] results in increased negative regulation of cell population proliferation]], in PC12 Cells (PMID 35191607)
- MFN2 promotes the reaction [ginsenoside Rg1 inhibits the reaction [the compound deficiency results in increased negative regulation of cell population proliferation]], in Myocytes, Cardiac, Cell Line (PMID 26593335)
- MIR135A2 mRNA inhibits the reaction [[the compound deficiency co-treated with Glucose deficiency] results in increased negative regulation of cell population proliferation], in Cerebral Cortex, Neurons, Cells, Cultured (PMID 29719095)
- MIR205 mRNA inhibits the reaction [Remifentanil inhibits the reaction [[the compound co-treated with Dithionite] results in increased negative regulation of cell population proliferation]], in Myocytes, Cardiac (PMID 34078833)
- MIR30C1 mRNA inhibits the reaction [[the compound deficiency co-treated with the compound] results in increased negative regulation of cell population proliferation], in Myocytes, Cardiac (PMID 34217758)
- NFE2L2 protein promotes the reaction [diosmetin inhibits the reaction [[the compound deficiency co-treated with Glucose deficiency] results in increased negative regulation of cell population proliferation]], in PC12 Cells (PMID 35191607)
- N-(oxo-5,6-dihydrophenanthridin-2-yl)-N,N-dimethylacetamide hydrochloride inhibits the reaction [[the compound deficiency co-treated with Glucose deficiency] results in increased negative regulation of cell population proliferation], in Astrocytes, Cells, Cultured (PMID 26072080)
- [the compound co-treated with Dithionite] results in increased negative regulation of cell population proliferation, in Myocytes, Cardiac (PMID 34078833)
- [the compound deficiency co-treated with Glucose deficiency] results in increased negative regulation of cell population proliferation, in Myocytes, Cardiac, Cell Line (PMID 29702141)
- [the compound deficiency co-treated with Glucose deficiency] results in increased negative regulation of cell population proliferation, in Cerebral Cortex, Neurons, Cells, Cultured (PMID 16135072, 29719095)
- [the compound deficiency co-treated with Glucose deficiency] results in increased negative regulation of cell population proliferation, in Astrocytes, Cells, Cultured (PMID 26072080)
- [the compound deficiency co-treated with Glucose deficiency] results in increased negative regulation of cell population proliferation, in Hippocampus, Neurons, Cells, Cultured (PMID 31935362)
- [the compound deficiency co-treated with Glucose deficiency] results in increased negative regulation of cell population proliferation, in PC12 Cells (PMID 35191607)
- [the compound deficiency co-treated with the compound] results in increased negative regulation of cell population proliferation, in Myocytes, Cardiac (PMID 34217758, 34351043)
- the compound deficiency results in increased negative regulation of cell population proliferation, in Myocytes, Cardiac, Cell Line (PMID 26593335)
- the compound deficiency results in increased negative regulation of cell population proliferation, in Myoblasts, Cardiac, Cell Line (PMID 29139225)
- the compound promotes the reaction [[the compound deficiency co-treated with Glucose deficiency] results in increased negative regulation of cell population proliferation], in Cerebral Cortex, Neurons, Cells, Cultured (PMID 16135072)
- PHLDA3 protein promotes the reaction [[the compound deficiency co-treated with the compound] results in increased negative regulation of cell population proliferation], in Myocytes, Cardiac (PMID 34351043)
- Remifentanil inhibits the reaction [[the compound co-treated with Dithionite] results in increased negative regulation of cell population proliferation], in Myocytes, Cardiac (PMID 34078833)
- Tea inhibits the reaction [the compound deficiency results in increased negative regulation of cell population proliferation], in Myoblasts, Cardiac, Cell Line (PMID 29139225)
- trigonelline inhibits the reaction [[the compound deficiency co-treated with Glucose deficiency] results in increased negative regulation of cell population proliferation], in Hippocampus, Neurons, Cells, Cultured (PMID 31935362)
- [Blood Glucose deficiency co-treated with the compound deficiency] results in increased negative regulation of digestive system process, in Gastrointestinal Tract (PMID 29427784)
- [[the compound deficiency co-treated with Glucose deficiency] affects regulation of synaptic plasticity] which results in increased negative regulation of excitatory postsynaptic potential, in CA1 Region, Hippocampal (PMID 25966616)
- [[the compound deficiency co-treated with Blood Glucose deficiency] co-treated with Indomethacin] results in increased negative regulation of gastric mucosal blood circulation, in Stomach (PMID 11567657)
- [[the compound deficiency co-treated with Blood Glucose deficiency] co-treated with Resveratrol] results in increased negative regulation of gastric mucosal blood circulation, in Stomach (PMID 11567657)
- [[the compound deficiency co-treated with Blood Glucose deficiency] co-treated with rofecoxib] results in increased negative regulation of gastric mucosal blood circulation, in Stomach (PMID 11567657)
- [the compound deficiency co-treated with Blood Glucose deficiency] results in increased negative regulation of gastric mucosal blood circulation, in Stomach (PMID 11567657)
- [the compound deficiency co-treated with Glucose deficiency] results in increased negative regulation of glutathione peroxidase activity, in Hippocampus, Neurons, Cells, Cultured (PMID 31935362)
- the compound results in increased negative regulation of glutathione peroxidase activity, in Heart (PMID 35212449)
- the compound results in increased negative regulation of glutathione peroxidase activity, in Kidney (PMID 35212449)
- the compound results in increased negative regulation of glutathione peroxidase activity, in Lung (PMID 35212449)
- trigonelline inhibits the reaction [[the compound deficiency co-treated with Glucose deficiency] results in increased negative regulation of glutathione peroxidase activity], in Hippocampus, Neurons, Cells, Cultured (PMID 31935362)
- [the compound deficiency co-treated with the compound] results in increased negative regulation of mitochondrial DNA replication, in Myocardium, Mitochondria (PMID 34358556)
- sappanone A inhibits the reaction [[the compound deficiency co-treated with the compound] results in increased negative regulation of mitochondrial DNA replication], in Myocardium, Mitochondria (PMID 34358556)
- epigallocatechin gallate inhibits the reaction [the compound deficiency results in increased negative regulation of mitochondrial fusion], in Pulmonary Artery, Muscle, Smooth, Vascular, Myocytes, Smooth Muscle (PMID 28478070)
- MFN2 protein promotes the reaction [epigallocatechin gallate inhibits the reaction [the compound deficiency results in increased negative regulation of mitochondrial fusion]], in Pulmonary Artery, Muscle, Smooth, Vascular, Myocytes, Smooth Muscle, Cells, Cultured (PMID 28478070)
- the compound deficiency results in increased negative regulation of mitochondrial fusion, in Pulmonary Artery, Muscle, Smooth, Vascular, Myocytes, Smooth Muscle (PMID 28478070)
- [the compound deficiency co-treated with the compound] results in increased negative regulation of mitochondrial membrane potential, in Myocardium, Mitochondria (PMID 34358556)
- sappanone A inhibits the reaction [[the compound deficiency co-treated with the compound] results in increased negative regulation of mitochondrial membrane potential], in Myocardium, Mitochondria (PMID 34358556)
- Apigenin inhibits the reaction [the compound deficiency results in increased negative regulation of multicellular organism growth], in Body Regions (PMID 31930969)
- the compound deficiency results in increased negative regulation of multicellular organism growth, in Body Regions (PMID 31930969)
- cardamonin inhibits the reaction [[the compound deficiency co-treated with Blood Glucose deficiency] results in increased negative regulation of nitric oxide biosynthetic process], in Liver (PMID 28966130)
- [the compound deficiency co-treated with Blood Glucose deficiency] results in increased negative regulation of nitric oxide biosynthetic process, in Liver (PMID 28966130)
- the compound deficiency results in increased negative regulation of nitric oxide biosynthetic process, in Aorta (PMID 28985491)
- [the compound deficiency results in increased negative regulation of nitric oxide biosynthetic process] which results in decreased abundance of Nitric Oxide, in Myoblasts, Cardiac, Cell Line (PMID 28983604)
- sanggenone C inhibits the reaction [[the compound deficiency results in increased negative regulation of nitric oxide biosynthetic process] which results in decreased abundance of Nitric Oxide], in Myoblasts, Cardiac, Cell Line (PMID 28983604)
- tanshinone inhibits the reaction [the compound deficiency results in increased negative regulation of nitric oxide biosynthetic process], in Aorta (PMID 28985491)
- N-(oxo-5,6-dihydrophenanthridin-2-yl)-N,N-dimethylacetamide hydrochloride inhibits the reaction [the compound deficiency results in increased negative regulation of oxidoreductase activity], in Myoblasts, Cardiac, Cell Line, Mitochondria (PMID 17131054)
- the compound deficiency results in increased negative regulation of oxidoreductase activity, in Myoblasts, Cardiac, Cell Line, Mitochondria (PMID 17131054)
- 2-(4-morpholinyl)-8-phenyl-4H-1-benzopyran-4-one inhibits the reaction [trigonelline inhibits the reaction [[the compound deficiency co-treated with Glucose deficiency] results in increased negative regulation of phosphatidylinositol 3-kinase activity]], in Hippocampus, Neurons, Cells, Cultured (PMID 31935362)
- [the compound deficiency co-treated with Glucose deficiency] results in increased negative regulation of phosphatidylinositol 3-kinase activity, in Hippocampus, Neurons, Cells, Cultured (PMID 31935362)
- trigonelline inhibits the reaction [[the compound deficiency co-treated with Glucose deficiency] results in increased negative regulation of phosphatidylinositol 3-kinase activity], in Hippocampus, Neurons, Cells, Cultured (PMID 31935362)
- Atorvastatin inhibits the reaction [[the compound deficiency co-treated with Blood Glucose deficiency] results in increased negative regulation of protein kinase B signaling], in Myocytes, Cardiac (PMID 24721408)
- [the compound deficiency co-treated with Blood Glucose deficiency] results in increased negative regulation of protein kinase B signaling, in Myocytes, Cardiac (PMID 24721408)
- Antigen-Antibody Complex inhibits the reaction [[the compound deficiency co-treated with Glucose deficiency] results in increased negative regulation of protein localization to membrane], in Myocytes, Cardiac, Cell Line (PMID 29702141)
- Antigen-Antibody Complex inhibits the reaction [[the compound deficiency co-treated with Glucose deficiency] results in increased negative regulation of protein localization to membrane], in Heart Ventricles, Myocardium (PMID 29702141)
- Antigen-Antibody Complex inhibits the reaction [[[the compound deficiency co-treated with Glucose deficiency] results in increased negative regulation of protein localization to membrane] which affects the localization of ATP1A1 protein], in Myocytes, Cardiac, Cell Line (PMID 29702141)
- Antigen-Antibody Complex inhibits the reaction [[[the compound deficiency co-treated with Glucose deficiency] results in increased negative regulation of protein localization to membrane] which affects the localization of ATP1A1 protein], in Heart Ventricles, Myocardium (PMID 29702141)
- [the compound deficiency co-treated with Glucose deficiency] results in increased negative regulation of protein localization to membrane, in Myocytes, Cardiac, Cell Line (PMID 29702141)
- [the compound deficiency co-treated with Glucose deficiency] results in increased negative regulation of protein localization to membrane, in Heart Ventricles, Myocardium (PMID 29702141)
- [[the compound deficiency co-treated with Glucose deficiency] results in increased negative regulation of protein localization to membrane] which affects the localization of ATP1A1 protein, in Myocytes, Cardiac, Cell Line (PMID 29702141)
- [[the compound deficiency co-treated with Glucose deficiency] results in increased negative regulation of protein localization to membrane] which affects the localization of ATP1A1 protein, in Heart Ventricles, Myocardium (PMID 29702141)
- [the compound deficiency co-treated with the compound] results in increased negative regulation of protein serine/threonine kinase activity, in Myocardium (PMID 34358556)
- sappanone A inhibits the reaction [[the compound deficiency co-treated with the compound] results in increased negative regulation of protein serine/threonine kinase activity], in Myocardium (PMID 34358556)
- Antigen-Antibody Complex inhibits the reaction [[the compound deficiency co-treated with Glucose deficiency] results in increased negative regulation of P-type sodium:potassium-exchanging transporter activity], in Myocytes, Cardiac, Cell Line (PMID 29702141)
- Antigen-Antibody Complex inhibits the reaction [[the compound deficiency co-treated with Glucose deficiency] results in increased negative regulation of P-type sodium:potassium-exchanging transporter activity], in Heart Ventricles, Myocardium (PMID 29702141)
- [the compound deficiency co-treated with Glucose deficiency] results in increased negative regulation of P-type sodium:potassium-exchanging transporter activity, in Myocytes, Cardiac, Cell Line (PMID 29702141)
- [the compound deficiency co-treated with Glucose deficiency] results in increased negative regulation of P-type sodium:potassium-exchanging transporter activity, in Heart Ventricles, Myocardium (PMID 29702141)
- [Antagomirs results in decreased expression of MIR30C1 mRNA] promotes the reaction [[[the compound deficiency co-treated with Blood Glucose deficiency] co-treated with [the compound co-treated with Blood Glucose]] results in increased negative regulation of superoxide dismutase activity], in Myocardium (PMID 34217758)
- [Antagomirs results in decreased expression of MIR30C1 mRNA] promotes the reaction [[the compound deficiency co-treated with the compound] results in increased negative regulation of superoxide dismutase activity], in Myocytes, Cardiac (PMID 34217758)
- breviscapine inhibits the reaction [[the compound deficiency co-treated with Blood Glucose deficiency] results in increased negative regulation of superoxide dismutase activity], in Liver (PMID 27363631)
- coenzyme Q10 inhibits the reaction [the compound results in increased negative regulation of superoxide dismutase activity], in Kidney (PMID 35212449)
- diosmetin inhibits the reaction [[the compound deficiency co-treated with Blood Glucose deficiency] results in increased negative regulation of superoxide dismutase activity], in Brain (PMID 35191607)
- diosmetin inhibits the reaction [[the compound deficiency co-treated with Glucose deficiency] results in increased negative regulation of superoxide dismutase activity], in PC12 Cells (PMID 35191607)
- KEAP1 protein inhibits the reaction [diosmetin inhibits the reaction [[the compound deficiency co-treated with Glucose deficiency] results in increased negative regulation of superoxide dismutase activity]], in PC12 Cells (PMID 35191607)
- MIR135A2 mRNA inhibits the reaction [[the compound deficiency co-treated with Glucose deficiency] results in increased negative regulation of superoxide dismutase activity], in Cerebral Cortex, Neurons, Cells, Cultured (PMID 29719095)
- MIR30C1 mRNA inhibits the reaction [[[the compound deficiency co-treated with Blood Glucose deficiency] co-treated with [the compound co-treated with Blood Glucose]] results in increased negative regulation of superoxide dismutase activity], in Myocardium (PMID 34217758)
- MIR30C1 mRNA inhibits the reaction [[the compound deficiency co-treated with the compound] results in increased negative regulation of superoxide dismutase activity], in Myocytes, Cardiac (PMID 34217758)
- NFE2L2 protein promotes the reaction [diosmetin inhibits the reaction [[the compound deficiency co-treated with Glucose deficiency] results in increased negative regulation of superoxide dismutase activity]], in PC12 Cells (PMID 35191607)
- [[the compound deficiency co-treated with Blood Glucose deficiency] co-treated with [the compound co-treated with Blood Glucose]] results in increased negative regulation of superoxide dismutase activity, in Myocardium (PMID 34217758)
- [the compound deficiency co-treated with Blood Glucose deficiency] results in increased negative regulation of superoxide dismutase activity, in Liver (PMID 27363631)
- [the compound deficiency co-treated with Blood Glucose deficiency] results in increased negative regulation of superoxide dismutase activity, in Myocytes, Cardiac (PMID 30611788)
- [the compound deficiency co-treated with Blood Glucose deficiency] results in increased negative regulation of superoxide dismutase activity, in Brain (PMID 35191607)
- [the compound deficiency co-treated with Glucose deficiency] results in increased negative regulation of superoxide dismutase activity, in Cerebral Cortex, Neurons, Cells, Cultured (PMID 29719095)
- [the compound deficiency co-treated with Glucose deficiency] results in increased negative regulation of superoxide dismutase activity, in Hippocampus, Neurons, Cells, Cultured (PMID 31935362)
- [the compound deficiency co-treated with Glucose deficiency] results in increased negative regulation of superoxide dismutase activity, in PC12 Cells (PMID 35191607)
- [the compound deficiency co-treated with the compound] results in increased negative regulation of superoxide dismutase activity, in Myocytes, Cardiac (PMID 34217758)
- the compound deficiency results in increased negative regulation of superoxide dismutase activity, in Myoblasts, Cardiac, Cell Line (PMID 28983604)
- the compound inhibits the reaction [coenzyme Q10 results in increased negative regulation of superoxide dismutase activity], in Kidney (PMID 35212449)
- the compound results in increased negative regulation of superoxide dismutase activity, in Kidney (PMID 35212449)
- sanggenone C inhibits the reaction [the compound deficiency results in increased negative regulation of superoxide dismutase activity], in Myoblasts, Cardiac, Cell Line (PMID 28983604)
- Streptozocin promotes the reaction [[the compound deficiency co-treated with Blood Glucose deficiency] results in increased negative regulation of superoxide dismutase activity], in Myocytes, Cardiac (PMID 30611788)
- trigonelline inhibits the reaction [[the compound deficiency co-treated with Glucose deficiency] results in increased negative regulation of superoxide dismutase activity], in Hippocampus, Neurons, Cells, Cultured (PMID 31935362)
- GSK3B protein inhibits the reaction [MIR135A2 mRNA inhibits the reaction [[the compound deficiency co-treated with Glucose deficiency] results in increased negative regulation of transcription from RNA polymerase II promoter in response to oxidative stress]], in Cerebral Cortex, Neurons, Cells, Cultured (PMID 29719095)
- MIR135A2 mRNA inhibits the reaction [[the compound deficiency co-treated with Glucose deficiency] results in increased negative regulation of transcription from RNA polymerase II promoter in response to oxidative stress], in Cerebral Cortex, Neurons, Cells, Cultured (PMID 29719095)
- [the compound deficiency co-treated with Glucose deficiency] results in increased negative regulation of transcription from RNA polymerase II promoter in response to oxidative stress, in Cerebral Cortex, Neurons, Cells, Cultured (PMID 29719095)
- cobaltous chloride inhibits the reaction [the compound deficiency results in decreased negative regulation of vascular permeability], in Lung (PMID 21296072)
- the compound deficiency results in decreased negative regulation of vascular permeability, in Lung (PMID 21296072)
- [the compound deficiency co-treated with Glucose deficiency] inhibits the reaction [Carbachol results in increased negative regulation of vasoconstriction], in Penis (PMID 23758074)
- Quercetin inhibits the reaction [[the compound deficiency co-treated with Glucose deficiency] inhibits the reaction [Carbachol results in increased negative regulation of vasoconstriction]], in Penis (PMID 23758074)
- [Ozone co-treated with the compound] inhibits the reaction [[Desoxycorticosterone Acetate co-treated with Sodium Chloride] results in decreased nitric oxide biosynthetic process], in Serum (PMID 26550192)
- N-(oxo-5,6-dihydrophenanthridin-2-yl)-N,N-dimethylacetamide hydrochloride inhibits the reaction [[the compound deficiency co-treated with Glucose deficiency] results in increased oncosis], in Astrocytes, Cells, Cultured (PMID 26072080)
- [the compound deficiency co-treated with Glucose deficiency] results in increased oncosis, in Astrocytes, Cells, Cultured (PMID 23637816, 26072080)
- [[Azure A co-treated with Alanine] affects oxygen transport] which results in increased uptake of the compound, in Liver (PMID 33775737)
- Azure A promotes the reaction [[[Lactic Acid co-treated with Pyruvic Acid] affects oxygen transport] which results in increased uptake of the compound], in Liver (PMID 33775737)
- [[Lactic Acid co-treated with Pyruvic Acid] affects oxygen transport] which results in increased uptake of the compound, in Liver (PMID 33775737)
- the compound deficiency results in increased peptidyl-methionine oxidation, in Brain (PMID 22230185)
- the compound deficiency results in increased peptidyl-methionine oxidation, in Liver (PMID 22230185)
- the compound results in increased peptidyl-methionine oxidation, in Brain (PMID 22230185)
- 5,10,15,20-tetrakis(4-sulfonatophenyl)porphyrinato iron(III) chloride inhibits the reaction [[the compound deficiency co-treated with Blood Glucose deficiency] results in increased peptidyl-tyrosine modification], in Myocardium (PMID 21113057)
- [the compound deficiency co-treated with Blood Glucose deficiency] results in increased peptidyl-tyrosine modification, in Myocardium (PMID 21113057)
- Carbenoxolone inhibits the reaction [[the compound deficiency co-treated with Glucose deficiency] results in decreased plasma membrane organization], in CA1 Region, Hippocampal, Neurons (PMID 25966616)
- gabazine promotes the reaction [[the compound deficiency co-treated with Glucose deficiency] results in decreased plasma membrane organization], in CA1 Region, Hippocampal, Neurons (PMID 25966616)
- Mefloquine inhibits the reaction [[the compound deficiency co-treated with Glucose deficiency] results in decreased plasma membrane organization], in CA1 Region, Hippocampal, Neurons (PMID 25966616)
- methyllycaconitine inhibits the reaction [[the compound deficiency co-treated with Glucose deficiency] results in decreased plasma membrane organization], in CA1 Region, Hippocampal, Neurons (PMID 25966616)
- [the compound deficiency co-treated with Glucose deficiency] results in decreased plasma membrane organization, in CA1 Region, Hippocampal, Neurons (PMID 25966616)
- the compound deficiency affects platelet formation, in Blood Platelets (PMID 36940862)
- the compound deficiency results in increased positive regulation of angiogenesis, in Submandibular Gland (PMID 25268557)
- 2-(4-morpholinyl)-8-phenyl-4H-1-benzopyran-4-one inhibits the reaction [notoginsenoside R1 inhibits the reaction [[the compound co-treated with [the compound deficiency co-treated with Glucose deficiency]] results in increased positive regulation of apoptotic DNA fragmentation]], in Cerebral Cortex, Neurons, Cells, Cultured (PMID 24720662)
- 3-(2,4-dichloro-5-methoxyphenyl)-2-sulfanyl-4(3H)-quinazolinone inhibits the reaction [Glucose inhibits the reaction [Sevoflurane inhibits the reaction [the compound deficiency results in increased positive regulation of apoptotic DNA fragmentation]]], in Myocytes, Cardiac, Cells, Cultured (PMID 27684054)
- [benzyloxycarbonylvalyl-alanyl-aspartyl fluoromethyl ketone affects the susceptibility to N-(oxo-5,6-dihydrophenanthridin-2-yl)-N,N-dimethylacetamide hydrochloride] inhibits the reaction [the compound deficiency results in increased positive regulation of apoptotic DNA fragmentation], in Myoblasts, Cardiac, Cell Line (PMID 17131054)

Compound: Oxygen (MeSH D010100)
